MNXR178309: RXN-9221.c

Reaction: H2 + 4 Cinchonidinone + NADPH = Cinchonidine + Cinchonine + NADP(+)
Not balanced or not checked.
Compounds:
- H2 (MNXM1108018; chebi:18276), H2, charge 0, SMILES [H][H]
- Cinchonidinone (MNXM5671; chebi:80767), C19H20N2O, charge 0, SMILES C=C[C@H]1CN2CCC1C[C@@H]2C(=O)C1=CC=NC2=CC=CC=C21
- NADPH (MNXM738702; chebi:57783), C21H26N7O17P3, charge -4, SMILES NC(=O)C1=CN([C@@H]2O[C@H](COP(=O)([O-])OP(=O)([O-])OC[C@H]3O[C@@H](N4C=NC5=C4N=CN=C5N)[C@H](OP(=O)([O-])[O-])[C@@H]3O)[C@@H](O)[C@H]2O)C=CC1
- Cinchonidine (MNXM1371770; keggC:C11379), C19H22N2O, charge 0, SMILES C=C[C@H]1CN2CCC1C[C@H]2[C@H](O)C1=CC=NC2=CC=CC=C21
- Cinchonine (MNXM1371772; seedM:cpd03938), C19H23N2O, charge 1, SMILES C=C[C@@H]1C[NH+]2CC[C@@H]1C[C@H]2[C@@H](O)C1=CC=NC2=CC=CC=C21
- NADP(+) (MNXM5; chebi:58349), C21H25N7O17P3, charge -3, SMILES NC(=O)C1=CC=C[N+]([C@@H]2O[C@H](COP(=O)([O-])OP(=O)([O-])OC[C@H]3O[C@@H](N4C=NC5=C4N=CN=C5N)[C@H](OP(=O)([O-])[O-])[C@@H]3O)[C@@H](O)[C@H]2O)=C1

The same reaction in each source database:
- ModelSEED rxn28446 (RXN-9221.c): NADPH + 3 H+ + H2 + 4 Cinchonidinone = NADP + Cinchonine + Cinchonidine
